Different mechanisms that could modify coronavirus disease (COVID-19) illness in patients with pulmonary arterial hypertension (PAH)
COVID-19 and Pulmonary Arterial Hypertension: Early Data and Many Questions. Samar Farha, et al. Ann Am Thorac Soc. 2020 Dec;17(12):1528-1530. PMC7706598, F1

Schematic representation of the different mechanisms that could modify coronavirus disease (COVID-19) illness in patients with pulmonary arterial hypertension (PAH). The renin–angiotensin pathway is dysregulated in PAH with decreased angiotensin-converting enzyme 2 (ACE-2) and angiotensin (Ang) (–) levels. Severe acute respiratory syndrome coronavirus 2 (SARS-CoV-2) enters human cells via binding to ACE-2 receptor, which is expressed on various pulmonary cells including type II alveolar cells, macrophages, endothelial, smooth muscle cells, and perivascular pericytes. Reduced ACE-2 in PAH could impair viral entrance. However, higher angiotensin II levels could lead to worse lung injury and inflammation. The immune system plays a role in the pathogenesis of PAH with increased perivascular mast cells, macrophages, dendritic cells, and T cells and could modulate viral replication and/or the deleterious cytokine response induced by SARS-CoV-2. Another important hypothetical mechanism is the role of PAH-targeted therapies, mainly endothelin receptor antagonists (ERAs) and the nitric oxide (NO) pathway enhancers, phosphodiesterase type 5 inhibitors (PDE5-i), and soluble guanylate cyclase stimulators (sGCS). ERAs block the downregulation of ACE-2 by endothelin-1 (ET-1) and inhibit angiotensin II–induced vasoconstriction and lung injury. PAH-targeted therapies may also have antiinflammatory and antithrombotic effects. Inhaled NO has been shown to have an antimicrobial effect; however, it is unclear whether other therapies that increase signaling along the NO axis have the same effect. Lastly, PAH therapies are pulmonary vasodilators and could worsen ventilation–perfusion mismatch in COVID-19 lung injury.

Possible Homo sapiens genes, matched automatically to the figure's text: PAH, ACE2, EDN1
